A biochemical reaction

Equation
ATP + Citrate + L-Glutamate <=> ADP + Orthophosphate + beta-Citryl-L-glutamate

Compounds
ATP (C00002, C10H16N5O13P3)
ADP (C00008, C10H15N5O10P2)
Orthophosphate (C00009, H3PO4)
L-Glutamate (C00025, C5H9NO4)
Citrate (C00158, C6H8O7)
beta-Citryl-L-glutamate (C20775, C11H15NO10)

Substrate-product pairs
ATP / ADP (RC00002)
L-Glutamate / beta-Citryl-L-glutamate (RC00064)
Citrate / beta-Citryl-L-glutamate (RC03233)

Pathways
Alanine, aspartate and glutamate metabolism (map00250)
Metabolic pathways (map01100)

Name of this reaction: citrate:L-glutamate ligase (ADP-forming)
KEGG reaction R10677

Enzymes
beta-citrylglutamate synthase (EC 6.3.1.17)

Orthologs
beta-citrylglutamate/N-acetylaspartylglutamate synthase (RIMKLB, NAAGS-I, K18310): human RIMKLB

Cross-references
RHEA: 40046
